Reactions of EC class 3.4.15 outside named pathways (BKMS-react)

- peptidyl-dipeptidase A (EC 3.4.15.1): angiotensin I + H2O = angiotensin II + L-His-L-Leu
   note: natural substrates
   ids: MetaCyc RXN-19946; BRENDA BS402427
- cyanophycinase (EC 3.4.15.6): [L-Asp(4-L-Arg)]n+1(n) + H2O <=> [L-Asp(4-L-Arg)]n(n-1) + L-Asp(4-L-Arg)
   note: natural substrates, polymer
   ids: 
- peptidyl-dipeptidase A (EC 3.4.15.1): peptidyl-dipeptidase A substrate + H2O = peptide + dipeptide
   note: natural substrates, generic, protein
   ids: MetaCyc 3.4.15.1-RXN
- Peptidyl-dipeptidase B (EC 3.4.15.4): peptidyl-dipeptidase B substrate + H2O = dipeptide + peptide
   note: natural substrates, generic, protein
   ids: MetaCyc 3.4.15.4-RXN
- Peptidyl-dipeptidase Dcp (EC 3.4.15.5): peptidyl-dipeptidase Dcp substrate + H2O = peptide + dipeptide
   note: natural substrates, generic, protein
   ids: MetaCyc 3.4.15.5-RXN
- peptidyl-dipeptidase A (EC 3.4.15.1): amyloid beta-protein 1-40 + H2O = amyloid beta-peptide(1-7) + amyloid beta-peptide(8-40)
   note: natural substrates, generic
   ids: BRENDA BS402421
- peptidyl-dipeptidase A (EC 3.4.15.1): amyloid beta-peptide(1-40) + H2O = amyloid beta-peptide(1-7) + amyloid beta-peptide(8-40)
   note: natural substrates, generic
   ids: BRENDA BS364982
- cyanophycinase (EC 3.4.15.6): [L-Asp(4-Arg)]n + H2O = [L-Asp(4-Arg)]n-1 + [L-Asp(4-Arg)]
   note: natural substrates, generic, polymer
   ids: BRENDA BS378762
- cyanophycinase (EC 3.4.15.6): [L-Asp(4-L-Arg)]n + H2O = [L-Asp(4-L-Arg)]n-1 + L-Asp(4-L-Arg)
   note: natural substrates, generic, polymer
   ids: BRENDA BR48729
- peptidyl-dipeptidase A (EC 3.4.15.1): amyloid beta-protein 1-42 + H2O = amyloid beta-peptide(1-40) + amyloid beta-peptide(41-42)
   note: natural substrates, generic
   ids: BRENDA BS402422